Role of mTOR in anticancer drug resistance
Role of mTOR in anticancer drug resistance. Bing-Hua Jiang, et al. Drug Resist Updat. ;11(3):63-76. PMC2519122, Figure 1

When ligands such as growth factors or insulin bind their receptor tyrosine kinases (RTKs) the RTKs dimerize and activate their kinase activity, resulting in phosphorylation of tyrosine sites on adaptor proteins such as the insulin receptor substrate (IRS) family. The phosphorylated tyrosine residues serve as docking sites for adaptor proteins such as GRB2, which recruit Ras guanine-nucleotide-exchange factors (GEFs) such as SOS. SOS stimulates the exchange of GDP for GTP on Ras. GTP-Ras activates its downstream pathways including phosphatidylinositol 3-kinase (PI3K)/AKT and Raf/MEK/ERK pathways. Neurofibromin 1 (NF1) is one of the GTPase-activating proteins (GAPs), which binds to activated Ras and catalyse GTP hydrolysis, hence returns Ras to its inactive GDP-binding state. PTEN (phosphatase and tensin homolog deleted on chromosome 10) dephosphorylates PI(3,4,5)P3 back to PI(4,5)P2 to antagonize PI3K.AKT is activated by PI3K and phosphorylated by 3-phosphoinositide-dependent protein kinase (PDK). AKT activation inhibits the tuberous sclerosis 1 (TSC1)-TSC2 heterodimer, which is a key negative regulator of mTOCR1 by suppressing a small GTP-binding protein, Ras homologue enriched in brain (Rheb). Growth factors, DNA damage, energy depletion, and hypoxia activate TSC1-TSC2 through different signaling pathways. The main function of the mTORC1 pathway is to regulate mRNA translation and ribosome biogenesis by phosphorylating and activating p70S6K1, which is an important regulator of cell size by controlling ribosomal protein translation. P70S6K1 inhibits IRS1 by directly phosphorylating it, thus forming a feedback loop. mTORC1 also phosphorylates eukaryotic translation initiation factor 4E binding protein (4EBP) and suppresses its function to inhibit the mRNA cap-binding protein eukaryotic initiation factor 4E (eIF4E). Growth factors regulate the activity of mTORC2 through PTKs. In addition to regulating the organization of actin, mTORC2 directly phosphorylates AKT on the hydrophobic site of its C-terminal, which is necessary for full AKT activation. Several other proteins, including cyclin dependent kinase 4 (CDK4)-cyclin D1 complexes, p27, pRb, and polymerases interact with mTOR. Thus, the mTOR pathway is involved in regulating the translation of proteins associated with drug resistance, controlling cell cycle progression and apoptosis and thereby contributes to cancer cell drug resistance.

Automatic matches of the figure's words to Homo sapiens gene names (unchecked): GRB2, IRS1, NF1, PTEN, PDK1, TSC1, RHEB, EIF4E
